Biotin biosynthesis in Bradyrhizobium sp. (strain BTAi1 / ATCC BAA-1182)

Class: Cofactor biosynthesis

Sub-pathway: biotin from 7,8-diaminononanoate
Step 1 of 2: ATP-dependent dethiobiotin synthetase BioD, gene bioD (BBta_2778), UniProt A5EFG7, EC 6.3.3.3
  (7R,8S)-7,8-diammoniononanoate + CO2 + ATP = (4R,5S)-dethiobiotin + ADP + phosphate + 3 H(+) [RHEA:15805]
  Cofactors: Mg(2+)
  Location: Cytoplasm
  Function: Catalyzes a mechanistically unusual reaction, the ATP-dependent insertion of CO2 between the N7 and N8 nitrogen atoms of 7,8-diaminopelargonic acid (DAPA, also called 7,8-diammoniononanoate) to form a ureido ring.
  Evidence for the pathway: by sequence model
Step 2 of 2: Biotin synthase, gene bioB (BBta_2776), UniProt A5EFG5, EC 2.8.1.6
  (4R,5S)-dethiobiotin + (sulfur carrier)-SH + 2 reduced [2Fe-2S]-[ferredoxin] + 2 S-adenosyl-L-methionine = (sulfur carrier)-H + biotin + 2 5'-deoxyadenosine + 2 L-methionine + 2 oxidized [2Fe-2S]-[ferredoxin] [RHEA:22060]
  Cofactors: [4Fe-4S] cluster, [2Fe-2S] cluster
  Evidence for the pathway: by sequence model
